# palmitoleate biosynthesis I (PWY-6282)

Organism: Pseudomonas aeruginosa PAO1
Source: PAMDB

## Proteins
probable short-chain dehydrogenase (PA4089); probable short-chain dehydrogenase (PA4786); probable short-chain dehydrogenase (PA4389); 3-oxoacyl-[acyl-carrier-protein] reductase (fabG, PA2967); probable short-chain dehydrogenase (PA0182); beta-ketoacyl reductase (rhlG, PA3387); 3-oxoacyl-[acyl-carrier-protein] synthase 1 (fabB, PA1609); 3-oxoacyl-acyl carrier protein synthase II (fabF2, PA1373); hypothetical protein (PA0098); probable beta-ketoacyl synthase (PA5174)

## Metabolites
palmitoleate; CO2; NADP+; NADPH; H2O; NAD+; NADH; H+